# protein dispatched 1
KEGG ortholog K24680
Symbol: DISP1

## Pathways
* Hedgehog signaling pathway (map04340)
* Hedgehog signaling pathway - fly (map04341)

## Diseases
* Holoprosencephaly (H00267)

## Functional classification
* KEGG Orthology (KO) > Brite Hierarchies > Protein families: signaling and cellular processes > Domain-containing proteins not elsewhere classified
* Domain-containing proteins not elsewhere classified > Other domain-containing proteins > Patched domain-containing proteins

## Genes in model organisms
* Homo sapiens (human): DISP1
* Mus musculus (house mouse): Disp1
* Drosophila melanogaster (fruit fly): disp
* Caenorhabditis elegans (nematode): ptd-2, che-14
* Rattus norvegicus (rat): Disp1
* Danio rerio (zebrafish): disp1

## Cross-references
* TC: 2.A.6.9

## References
* Ma Y et al. Hedgehog-mediated patterning of the mammalian embryo requires transporter-like function of dispatched. Cell 111:63-75 (2002) PMID:12372301
* Burke R et al. Dispatched, a novel sterol-sensing domain protein dedicated to the release of cholesterol-modified hedgehog from signaling cells. Cell 99:803-15 (1999) PMID:10619433
